A human gene variant entry

[Variations]
mutations; OmimVar: 603799

[Networks]
Glycosaminoglycan biosynthesis (nt06029)

[Diseases]
Spondyloepiphyseal dysplasia with congenital joint dislocations (H00762)

This variant is CHST3 mutation.
KEGG variant 9469v1, Homo sapiens
Type: Loss of function
Gene: CHST3  carbohydrate sulfotransferase 3

[References]
Hermanns P et al. Congenital joint dislocations caused by carbohydrate sulfotransferase 3 deficiency in recessive Larsen syndrome and humero-spinal dysostosis. Am J Hum Genet 82:1368-74 (2008) doi:10.1016/j.ajhg.2008.05.006
Unger S et al. Phenotypic features of carbohydrate sulfotransferase 3 (CHST3) deficiency in 24 patients: congenital dislocations and vertebral changes as principal diagnostic  features. Am J Med Genet A 152A:2543-9 (2010) doi:10.1002/ajmg.a.33641
